Pathway figure: Synthetic pathway of coconut fatty acid
Paper: Comprehensive Analysis of Metabolome and Transcriptome Reveals the Regulatory Network of Coconut Nutrients. Hao Guo, et al. Metabolites. 2023 Jun;13(6). PMC10302879, F6
Candidate Homo sapiens genes, from OCR of the figure and alias matching: FANCD2, DNMT1, MDH1, HSD17B12, HADH, ARHGAP31, HT

Caption: Synthetic pathway of coconut fatty acid. The pathway was constructed based on KEGG and the literature. The left color block to the right of each gene transcript level represents the log2 (fold change) between GD and HT. The right color block to the right of each gene transcript level represents the log2 (fold change) between YD and HT
